ONO-AE3-240
Type: synthetic organic

Targets:
EP3 receptor [Ptger3] (antagonist, selective; pIC50 8.8; mouse; PMID 12538661)
EP3 receptor [Ptger3] (antagonist; pKi 9.6; mouse; PMID 12538661)
EP4 receptor [Ptger4] (antagonist; pKi 7.2; mouse; PMID 12538661)